LysW-L-ornithine
KEGG compound C20951

[Properties]
* Formula: C10H18N3O5R

[Reactions]
* LysW-L-glutamate 5-semialdehyde + L-Glutamate <=> LysW-L-ornithine + 2-Oxoglutarate (R10932, EC 2.6.1.-)
* LysW-L-ornithine + H2O <=> L-Ornithine + alpha-Aminoadipate carrier protein LysW (R10933, EC 3.5.1.132)

[Pathways]
* Arginine biosynthesis (map00220)
* Metabolic pathways (map01100)
* 2-Oxocarboxylic acid metabolism (map01210)
* Biosynthesis of amino acids (map01230)

[Modules]
* Ornithine biosynthesis, mediated by LysW, glutamate => ornithine (M00763)

[Cross-references]
* PubChem: 254741413
